# The Lysosomal Enzyme Trafficking Factor (LYSET) Family (TC 8.A.208)

Transporter Classification Database family. Class 8: Accessory Factors Involved in Transport; subclass 8.A: Auxiliary transport proteins.

The Lysosomal Enzyme Trafficking Factor (LYSET) Family LYSET (TMEM251) family proteins include enzyme trafficking and nutrient usage of extracellular proteins (Pechincha et al. 2022). The human disease gene LYSET is essential for lysosomal enzyme transport and viral infection (Richards et al. 2022). Mammalian cells can generate amino acids through macropinocytosis and lysosomal breakdown of extracellular proteins. It is required for mannose-6-phosphate-dependent trafficking of lysosomal enzymes (Pechincha et al. 2022; Zhang et al. 2022. LYSET bridges GlcNAc-1-phosphate transferase (GNPTAB), to the membrane-bound transcription factor site-1 protease (MBTPS1), thus allowing proteolytic activation of the GNPTAB. GNPTAB is involved in the regulation of M6P-dependent Golgi-to-lysosome trafficking of lysosomal enzymes (Zhang et al. 2022). LYSET is thus an essential factor for maturation and delivery of lysosomal hydrolases (Pechincha et al. 2022). For example, LYSET is required for correct functioning of the M6P trafficking machinery and mutations in LYSET can explain the phenotype of the associated disorder (Richards et al. 2022).